Reaction: H2O + Ala-Ala-Ala <-> Alanine + Ala-Ala (SABIO-RK)

Lactococcus lactis subsp. cremoris: Aminopeptidases (EC 3.4.11), pepT (Q76HM7). Source: Characterization and kinetic analysis of enzyme-substrate recognition by three recombinant lactococcal tripeptidases (PMID 15752689).
  - Ala-Ala-Ala + H2O => Ala-Ala + Alanine; rate law Michaelis-Menten; recombinant; pH 7.5, 37 °C; kcat 240 s^-1
Lactococcus lactis subsp. hordniae: Aminopeptidases (EC 3.4.11), pepT (Q84BV2). Source: Characterization and kinetic analysis of enzyme-substrate recognition by three recombinant lactococcal tripeptidases (PMID 15752689).
  - Ala-Ala-Ala + H2O => Ala-Ala + Alanine; rate law Michaelis-Menten; recombinant; pH 7.5, 37 °C; kcat 373 s^-1
Lactococcus lactis subsp. lactis bv. Diacetylactis: Aminopeptidases (EC 3.4.11), pepT (Q76HM5). Source: Characterization and kinetic analysis of enzyme-substrate recognition by three recombinant lactococcal tripeptidases (PMID 15752689).
  - H2O + Ala-Ala-Ala => Ala-Ala + Alanine; rate law Michaelis-Menten; recombinant; pH 7.5, 37 °C; kcat/Km(Ala-Ala-Ala) 1.11e+06 M^-1 s^-1, Km(Ala-Ala-Ala) 0.000147 ± 3.4e-05 M, kcat 163 ± 12 s^-1